MNXR204776: reaction in the MetaNetX namespace

Reaction: NADH + acetyl-CoA + FADH2 + 4,7,10,13-hexadecatetraenoylcoa + 3 H(+) = (6Z,9Z,12Z,15Z)-octadecatetraenoyl-CoA + FAD + CoA + NAD(+) + H2O
Mass and charge balanced.
Compounds:
- NADH (MNXM10; chebi:57945), C21H27N7O14P2, charge -2, SMILES NC(=O)C1=CN([C@@H]2O[C@H](COP(=O)([O-])OP(=O)([O-])OC[C@H]3O[C@@H](N4C=NC5=C4N=CN=C5N)[C@H](O)[C@@H]3O)[C@@H](O)[C@H]2O)C=CC1
- acetyl-CoA (MNXM1104266; chebi:57288), C23H34N7O17P3S, charge -4, SMILES CC(=O)SCCNC(=O)CCNC(=O)[C@H](O)C(C)(C)COP(=O)([O-])OP(=O)([O-])OC[C@H]1O[C@@H](N2C=NC3=C2N=CN=C3N)[C@H](O)[C@@H]1OP(=O)([O-])[O-]
- FADH2 (MNXM1105762; chebi:58307), C27H33N9O15P2, charge -2, SMILES CC1=CC2=C(C=C1C)N(C[C@H](O)[C@H](O)[C@H](O)COP(=O)([O-])OP(=O)([O-])OC[C@H]1O[C@@H](N3C=NC4=C3N=CN=C4N)[C@H](O)[C@@H]1O)C1=C(N2)C(=O)NC(=O)N1
- 4,7,10,13-hexadecatetraenoylcoa (MNXM1560285; vmhM:4hexdtetcoa), C37H54N7O17P3S, charge -4, SMILES CC/C=C/C/C=C/C/C=C/C/C=C/CCC(=O)SCCN=C([O-])CCN=C([O-])[C@@H](O)C(C)(C)COP(=O)(O)OP(=O)(O)OC[C@@H]1O[C@H](N2C=NC3=C(N)N=CN=C32)[C@@H](O)[C@H]1OP(=O)([O-])[O-]
- H(+) (MNXM1; mnx:PROTON), H, charge 1, SMILES [H+]
- (6Z,9Z,12Z,15Z)-octadecatetraenoyl-CoA (MNXM1103967; chebi:71489), C39H58N7O17P3S, charge -4, SMILES CC/C=C\C/C=C\C/C=C\C/C=C\CCCCC(=O)SCCNC(=O)CCNC(=O)[C@H](O)C(C)(C)COP(=O)([O-])OP(=O)([O-])OC[C@H]1O[C@@H](N2C=NC3=C2N=CN=C3N)[C@H](O)[C@@H]1OP(=O)([O-])[O-]
- FAD (MNXM1364149; chebi:57692), C27H33N9O15P2, charge 0, SMILES CC1=CC2=C(C=C1C)N(C[C@H](O)[C@H](O)[C@H](O)COP(=O)(O)OP(=O)(O)OC[C@H]1O[C@@H](N3C=NC4=C3N=CN=C4N)[C@H](O)[C@@H]1O)C1=NC(=O)NC(=O)C1=N2
- CoA (MNXM727276; chebi:57287), C21H32N7O16P3S, charge -4, SMILES CC(C)(COP(=O)([O-])OP(=O)([O-])OC[C@H]1O[C@@H](N2C=NC3=C2N=CN=C3N)[C@H](O)[C@@H]1OP(=O)([O-])[O-])[C@@H](O)C(=O)NCCC(=O)NCCS
- NAD(+) (MNXM8; chebi:57540), C21H26N7O14P2, charge -1, SMILES NC(=O)C1=CC=C[N+]([C@@H]2O[C@H](COP(=O)([O-])OP(=O)([O-])OC[C@H]3O[C@@H](N4C=NC5=C4N=CN=C5N)[C@H](O)[C@@H]3O)[C@@H](O)[C@H]2O)=C1
- H2O (WATER; mnx:WATER), H2O, charge 0, SMILES [H]O[H]

The same reaction in each source database:
- VMH FAOXC184C164m: Water + Nicotinamide adenine dinucleotide + Coenzyme A + Flavin adenine dinucleotide oxidized + stearidonyl coenzyme A => h + Nicotinamide adenine dinucleotide - reduced + Acetyl-CoA + Flavin adenine dinucleotide reduced + 4,7,10,13-hexadecatetraenoylcoa
